Pathway: glycolysis
Organism: Spiroplasma citri

Class: Carbohydrate degradation

Sub-pathway: D-glyceraldehyde 3-phosphate and glycerone phosphate from D-glucose
Step 3 of 4: ATP-dependent 6-phosphofructokinase, gene pfkA, UniProt P20275, EC 2.7.1.11
  beta-D-fructose 6-phosphate + ATP = beta-D-fructose 1,6-bisphosphate + ADP + H(+) [RHEA:16109]
  Cofactors: Mg(2+)
  Regulation: Allosterically activated by ADP and other diphosphonucleosides, and allosterically inhibited by phosphoenolpyruvate.
  Location: Cytoplasm
  Function: Catalyzes the phosphorylation of D-fructose 6-phosphate to fructose 1,6-bisphosphate by ATP, the first committing step of glycolysis.
  Evidence for the pathway: by sequence model

Sub-pathway: pyruvate from D-glyceraldehyde 3-phosphate
Step 2 of 5: Phosphoglycerate kinase, gene pgk, UniProt Q7WTU1, EC 2.7.2.3
  (2R)-3-phosphoglycerate + ATP = (2R)-3-phospho-glyceroyl phosphate + ADP [RHEA:14801]
  Location: Cytoplasm
  Evidence for the pathway: by sequence model
Step 5 of 5: Pyruvate kinase, gene pyk, UniProt P19680, EC 2.7.1.40
  pyruvate + ATP = phosphoenolpyruvate + ADP + H(+) [RHEA:18157]
  Cofactors: Mg(2+), K(+)
